MNXR205055: reaction in the MetaNetX namespace

Reaction: diphosphate (MNXM11) + (13Z,16Z,19Z)-docosa-13,16,19-trienoyl-CoA (MNXM1554471) + AMP (MNXM728294) = 3 H(+) (MNXM1) + ATP (MNXM3) + CoA (MNXM727276) + 13,16,19-Docosatrienoic acid (MNXM729337)
Mass and charge balanced.

The same reaction in each source database:
- VMH HMR_0385: ATP + Coenzyme A + Docosatrienoic acid => AMP + Diphosphate + 13Z,16Z,19Z-Docosatrienoyl Coenzyme A
- VMH HMR_2990: ATP + Coenzyme A + Docosatrienoic acid => AMP + Diphosphate + 13Z,16Z,19Z-Docosatrienoyl Coenzyme A
